Organism: Homo sapiens
Category: Metabolite Pathway / Drug Action

Compounds and other labels in the diagram
Amantadine

Pathway: Amantadine Drug Metabolism Action Pathway (SMP0143348, PW145016)